One subsystem of OptFlux repository model iFF708, a genome-scale metabolic model of an organism that the file does not name: 9 reactions.

- L-1-pyrroline-3-hydroxy-5-carboxylate + NADPH → trans-4-hydroxy-L-proline + NADP(+) in the cytosol. Pyrroline-5-carboxylate reductase, no gene assigned.
- L-1-pyrroline-3-hydroxy-5-carboxylate + NADH → trans-4-hydroxy-L-proline + NAD(+) in the cytosol. Pyrroline-5-carboxylate reductase, no gene assigned.
- L-glutamate + ATP → D-alpha-glutamyl phosphate + ADP in the cytosol. Glutamate 5-kinase, no gene assigned.
- D-alpha-glutamyl phosphate + NADH → L-glutamate 5-semialdehyde + phosphate + NAD(+) in the cytosol. Gamma-glutamyl phosphate reductase, no gene assigned.
- L-glutamate 5-semialdehyde ⇌ (S)-1-pyrroline-5-carboxylate in the cytosol. Spontaneous conversion, no gene assigned.
- NADPH + (S)-1-pyrroline-5-carboxylate → L-proline + NADP(+) in the cytosol. Pyrroline-5-carboxylate reductase, no gene assigned.
- NADPH + D-alpha-glutamyl phosphate → L-glutamate 5-semialdehyde + phosphate + NADP(+) in the cytosol. Gamma-glutamyl phosphate reductase, no gene assigned.
- L-glutamate 5-semialdehyde ⇌ (S)-1-pyrroline-5-carboxylate in the mitochondria. Spontaneous conversion, no gene assigned.
- L-proline + NAD(+) → (S)-1-pyrroline-5-carboxylate + NADH in the mitochondria. Proline oxidase, mitochondrial, no gene assigned.

Subsystem: Proline biosynthesis